Automatic matches of the figure's words to Homo sapiens gene names (unchecked): ATF6, EIF2A, XBP1, ATF4

Caption: Signaling pathways involved on induction of endoplasmic reticulum (ER) stress. The misfolded proteins can be degraded through proteasomal ERAD pathway. However, accumulation of misfolded proteins activates three ER stress sensors: activating transcription factor-6 (ATF6), inositol-requiring transmembrane kinase/endoribonuclease 1 (IRE1), and double-stranded RNA-dependent protein kinase (PKR)-like eukaryotic initiation factor 2α (eIF2α) kinase (PERK). Activation of IRE1 leads to splicing of XBP1-mRNA and the spliced XBP1 accumulated inside the nucleus and activates gene expression that is required for ERAD pathway. In the Golgi apparatus, ATF6 can be cleaved by S1P or S2P. The fragmented ATF6a translocate to the nucleus and function as a transcription factor to synthesize mRNA for ER chaperones and XBP1. On ER stress, PERK phosphorylates and dimerizes; the activated PERK phosphorylates eIF2α to shut down protein synthesis and increases the expression of ATF4, which translocates to the nucleus to function as a transcription factor to synthesize mRNA for ER-chaperones and GADD34, which blocks ATF4 in a feedback loop.
Paper: ER Stress, CREB, and Memory: A Tangled Emerging Link in Disease. Nilkantha Sen. Neuroscientist. 2019 Oct;25(5):420-433. PMC6535379, F1
Pathway figure: Signaling pathways involved on induction of endoplasmic reticulum (ER) stress
